A KEGG ortholog group

[Pathways]
Viral genome structure (map03230)
Virion - Hepatitis viruses (map03272)
Hepatitis B (map05161)

[Networks]
Hepatitis B virus (HBV) (nt06162)
Hepatocellular carcinoma (nt06263)
TLR signaling (nt06517)
HBV LHBs to PKC-ERK signaling pathway (N00547)
HBV HBs to TLR2/4-MAPK signaling pathway (N00551)

[Functional classification]
KEGG Orthology (KO) > Brite Hierarchies > Viral protein families > Viral proteins
KEGG Orthology (KO) > Brite Hierarchies > Viral protein families > Viral fusion proteins
Viral proteins > dsDNA-RT viruses > Hepatitis B virus
Viral fusion proteins > Unclassified viral fusion proteins > Hepadnaviridae
Virus entry [br03220.html] > Viral entry protein - human receptor protein interactions

This ortholog is Orthohepadnavirus large envelope protein.
KEGG ortholog K23128
Symbol: S

[References]
Galibert F et al. Nucleotide sequence of the hepatitis B virus genome (subtype ayw) cloned in E. coli. Nature 281:646-50 (1979) PMID:399327
Fujii H et al. Gly145 to Arg substitution in HBs antigen of immune escape mutant of hepatitis B virus. Biochem Biophys Res Commun 184:1152-7 (1992) PMID:1534223
